Relations of Homo sapiens MPHOSPH9 in Comparative Toxicogenomics Database, through Pathway Commons
Gene-to-gene relations here were derived automatically, often by joining two papers through a shared chemical. They need not mean that one gene acts on the other.

MPHOSPH9 has its expression controlled by NOG [PMID 27188386].
MPHOSPH9 is affected by (-)-epigallocatechin 3-gallate [PMID 22079256]; 17beta-estradiol [PMID 16474171]; 17beta-hydroxy-17-methylestra-4,9,11-trien-3-one [PMID 17010675]; 17beta-hydroxy-5alpha-androstan-3-one [PMID 29581250]; Enterolactone [PMID 19167446]; FR900359 [PMID 37730182]; N(alpha)-methyl-L-tryptophan [PMID 31054353]; Resveratrol [PMID 19167446, 23557933]; T-2 toxin [PMID 34581912]; aflatoxin B1 [PMID 27153756]; aflatoxin M1 [PMID 30928695]; all-trans-retinoic acid [PMID 16249480]; aristolochic acid A [PMID 33212167]; bisphenol A [PMID 16474171, 30816183, 31601247, 32528016]; butanal [PMID 26079696]; cadmium atom [PMID 35301059]; caffeine [PMID 35688186]; coumestrol [PMID 19167446]; dicrotophos [PMID 28302478]; dorsomorphin [PMID 27188386]; doxorubicin [PMID 29803840]; fulvestrant [PMID 31601247]; genistein [PMID 16474171, 16705744]; lead(0) [PMID 28903495]; nickel atom [PMID 25583101].
MPHOSPH9 is affected by paracetamol [PMID 22230336, 33387578]; phenylmercury acetate [PMID 27188386]; polychlorobiphenyl [PMID 16474171]; potassium chromate [PMID 22079256]; quercetin [PMID 21632981]; silicon dioxide [PMID 25351596]; tert-butyl hydroperoxide [PMID 15336504]; testosterone enanthate [PMID 17440010]; trichostatin A [PMID 26272509]; valproic acid [PMID 21427059, 23179753, 24383497, 25979313, 26272509, 27188386 and 2 more].